Olfr1316 (MGI:MGI:3031150)
Organism: Mus musculus
Type: Gene Ontology causal activity model

Annotated activities:
- Or4f14d acts causally upstream of or within G protein-coupled receptor signaling pathway [sequence alignment: PMID 14611657]
- Or4f14d acts causally upstream of or within sensory perception of smell [sequence alignment: PMID 14611657]
- Or4f14d has olfactory receptor activity [sequence alignment: PMID 14611657]
Other statements:
- Or4f14d (located in membrane) [sequence alignment: PMID 14611657]